Category: Cervical Intraepithelial Neoplasia
Organism: Homo sapiens
Source: DisGeNet, disease

Members (2):
MTHFR, POU4F1